MNXR179670: R_Bc23

Reaction: L-Tyrosine_biomass (MNXM527829) + a tRNATyr (MNXM90668) = L-Tyrosyl-tRNA(Tyr) (MNXM741216)
Not balanced or not checked.
Compounds:
- L-Tyrosine_biomass (MNXM527829; seedM:cpd29816)
- a tRNATyr (MNXM90668; metacycM:TYR-tRNAs), C28H34N11O21P3*, charge -3, SMILES [*]OP(=O)([O-])OC[C@H]1O[C@@H](N2C=CC(N)=NC2=O)[C@H](O)[C@@H]1OP(=O)([O-])OC[C@H]1O[C@@H](N2C=CC(N)=NC2=O)[C@H](O)[C@@H]1OP(=O)([O-])OC[C@H]1O[C@@H](N2C=NC3=C(N)N=CN=C32)[C@H](O)[C@@H]1O
- L-Tyrosyl-tRNA(Tyr) (MNXM741216; seedM:cpd12194)

The same reaction in each source database:
- ModelSEED rxn31130 (R_Bc23): L-Tyrosyl-tRNA(Tyr) = tRNA(Tyr) + L-Tyrosine_biomass
